Drug group: Vixotrigine
KEGG drug group DG02944

[Members]
* D11179  Vixotrigine (USAN/INN)
* D11180  Vixotrigine hydrochloride (USAN)
